Ortholog: general secretion pathway protein I
KEGG ortholog K02458
Symbol: gspI

Pathways
  Bacterial secretion system (map03070)
  Biofilm formation - Vibrio cholerae (map05111)

Functional classification
  KEGG Orthology (KO) > Brite Hierarchies > Protein families: signaling and cellular processes > Secretion system
  Secretion system > Type II secretion system > General secretion pathway protein

Genes in model organisms
  Escherichia coli K-12 MG1655: gspI
  Pseudomonas aeruginosa PAO1: PA0680, PA2673, xcpV

Cross-references
  COG: COG2165
  TC: 3.A.15

References
  Reeves PJ et al. Molecular cloning and characterization of 13 out genes from Erwinia carotovora subspecies carotovora: genes encoding members of a general secretion pathway (GSP) widespread in gram-negative bacteria. Mol Microbiol 8:443-56 (1993) PMID:8326859
